Enzyme: EP300 (EP300 lysine acetyltransferase)
Organism: Homo sapiens
Source: iPTMnet

Substrates (acetylation sites) (11):
- EP300 (EP300 lysine acetyltransferase): K1499 (UniProt); K1549 (UniProt); K1554 (UniProt); K1560 (UniProt); PMID 15004546
- GATA1 (GATA binding protein 1): K233 (UniProt); K245 (UniProt); K246 (UniProt); PMID 9859997
- ITPK1 (inositol-tetrakisphosphate 1-kinase): K340 (UniProt); K383 (UniProt); K410 (UniProt); PMID 22308441
- RELA (RELA proto-oncogene, NF-kB subunit): K122 (UniProt); K123 (UniProt); PMID 12419806
- ABL1 (ABL proto-oncogene 1, non-receptor tyrosine kinase): K711 (UniProt); PMID 16648821
- SIK2 (salt inducible kinase 2): K53 (UniProt); PMID 23322770
- DDX17 (DEAD-box helicase 17): K108 (UniProt); K109 (UniProt); K121 (UniProt); PMID 20663877
- RXRA (retinoid X receptor alpha): K145 (UniProt); PMID 17761950
- GLI2 (GLI family zinc finger 2): K757 (UniProt); PMID 23762415
- NFKB1 (nuclear factor kappa B subunit 1): K431 (UniProt); K440 (UniProt); K441 (UniProt); PMID 11739381
- APEX1 (apurinic/apyrimidinic endodeoxyribonuclease 1): K6 (UniProt); K7 (UniProt); PMID 14633989
